Reaction: 2'-deoxycytidine 5'-monophosphate phosphohydrolase
KEGG reaction R01664

Equation
dCMP + H2O <=> Deoxycytidine + Orthophosphate

Compounds
H2O (C00001, H2O)
Orthophosphate (C00009, H3PO4)
dCMP (C00239, C9H14N3O7P)
Deoxycytidine (C00881, C9H13N3O4)

Substrate-product pairs
dCMP / Deoxycytidine (RC00017)

Pathways
Pyrimidine metabolism (map00240)
Metabolic pathways (map01100)
Nucleotide metabolism (map01232)

Enzymes
5'-nucleotidase (EC 3.1.3.5)
5'-deoxynucleotidase (EC 3.1.3.89)
(EC 3.1.3.-)

Orthologs
5'-nucleotidase (K01081): human NT5C1B-RDH14, NT5C3B, NT5C2, NT5DC4, NT5C, NT5E, NT5C3A, NT5M, NT5C1A, NT5C1B
5'-nucleotidase (nagD, K02566): E. coli umpH
5'/3'-nucleotidase (surE, K03787): Arabidopsis AT1G72880, AT4G14930; E. coli umpG
5'-nucleotidase (yfdR, K06952): E. coli yfdR
5'-deoxynucleotidase (YGK1, HDDC2, K07023): human HDDC2; budding yeast YBR242W, YGK1; Arabidopsis AT1G26160, AT2G23820
2',3'-cyclic-nucleotide 2'-phosphodiesterase / 3'-nucleotidase / 5'-nucleotidase (yfkN, K08693)
5'-deoxynucleotidase (yfbR, K08722): E. coli yfbR
pyrimidine 5'-nucleotidase (yjjG, K08723): E. coli yjjG
5'-nucleotidase / UDP-sugar diphosphatase (ushA, K11751): E. coli ushA
5'-nucleotidase (NT5E, CD73, K19970): human NT5E
pyrimidine 5'-nucleotidase (pynA, K25434)

Cross-references
RHEA: 29366
